ethyl cinnamate
Homo sapiens, Comparative Toxicogenomics Database, MeSH C451418

Interactions in context:
- ethyl cinnamate binds to and results in increased activity of ESR1 protein (PMID 16079615)
- ethyl cinnamate binds to and results in increased activity of ESR2 protein (PMID 16079615)
